NDUFS1: pathway-derived functional interactions
Reactome functional interaction network. Organism: Homo sapiens.

NDUFS1 is acted on by [activation] COQ10A, COQ10B, HSCB, HSPA9.
NDUFS1 is functionally linked, without direction, to [same complex, shared input] ACAD9, CLPP, CLPX, COA1, ECSIT, LONP1, MT-ND1, MT-ND2, MT-ND3, MT-ND4, MT-ND5, MT-ND6, NDUFA1, NDUFA10, NDUFA11, NDUFA12, NDUFA13, NDUFA2, NDUFA3, NDUFA5, NDUFA6, NDUFA7, NDUFA8, NDUFA9, NDUFAB1, NDUFAF1, NDUFAF2, NDUFAF3, NDUFAF4, NDUFAF5, NDUFAF6, NDUFAF7, NDUFB1, NDUFB10, NDUFB11, NDUFB2, NDUFB3, NDUFB4, NDUFB5, NDUFB6, NDUFB7, NDUFB8, NDUFB9, NDUFC1, NDUFC2, NDUFS2, NDUFS3, NDUFS4, NDUFS5, NDUFS6, NDUFS7, NDUFS8, NDUFV1, NDUFV2, NDUFV3, TIMMDC1, TMEM126B, TMEM186.
NDUFS1 is functionally linked, without direction, to [shared input] NUBPL.